Transcription factor: ARID1B (AT-rich interaction domain 1B)
Species: Homo sapiens
Database: TRRUST v2
Content: regulatory links found by sentence-based text mining and checked by hand

Activated targets (1):
- IGH (immunoglobulin heavy locus): PMID 18981111
